# BMS-986187
Type: synthetic organic

Targets:
1. δ receptor [OPRD1] (allosteric modulator, positive; pKi 8.1; human; BMS-986187 significantly increased the binding affinity of Leu-Enkephalin from 221 nM to 7 nM)
2. μ receptor [Oprm1] (allosteric modulator, positive; pKi 7.2; rat; In the presence of 10 μM BMS-986187, the affinity of the μ-OR agonist DAMGO was enhanced 11-fold from 724 nM to 63 nM.; PMID 29233847)